Compound: 12-Sulfooxyjasmonate
KEGG compound C21671
Also called: 12-Hydroxyjasmonate sulfate

## Properties
Formula: C12H18O7S
Exact mass: 306.0773
Mol weight: 306.33

## Reactions
3'-Phosphoadenylyl sulfate + 12-Hydroxyjasmonate <=> Adenosine 3',5'-bisphosphate + 12-Sulfooxyjasmonate (R11796, EC 2.8.2.39)

## Cross-references
PubChem: 350078248
